probable decarboxylase (PA3506)

Organism: Pseudomonas aeruginosa PAO1
Location: Cytoplasmic
Specific function: magnesium ion binding, thiamine pyrophosphate binding, catalytic activity

Gene Ontology
Function: magnesium ion binding; thiamine pyrophosphate binding; catalytic activity